Curated chemical-gene interactions, Comparative Toxicogenomics Database
Organism: Rattus norvegicus

The compound results in increased expression of mRNA:
- Epo, Pdk1, Vegfa (PMID 21558026)

The compound results in increased expression of protein:
- Epas1, Hif1a (PMID 21558026)

The compound results in decreased expression of mRNA:
- Hamp (PMID 21558026)

Compound: 1,2-diethyl-3-hydroxypyridin-4-one (MeSH C068543)
